The signaling pathways downstream of NK1R
Neurokinin 1 Receptor Mediates Membrane Blebbing in HEK293 Cells through  a Rho/Rho-associated Coiled-coil Kinase-dependent  Mechanism. John Meshki, et al. J Biol Chem. 2009 Apr 3;284(14):9280-9289. PMC2666580, F10

Model for the signaling pathways downstream of NK1R. Activation of the NK1R receptor by an agonist leads to membrane blebbing. Using U73122 to block the PLC pathway, intracellular calcium mobilization is blocked but membrane blebbing still occurs; therefore, blebbing is initiated before the PLC step, possibly via G12/13 proteins. Rho, ROCK, and MLCK are required for NK1R-mediated cell blebbing, as demonstrated using specific inhibitors C3 transferase, Y27632, and ML-9, respectively.

Possible Homo sapiens genes, matched automatically to the figure's text: PLCG2, PRKCA, PLCZ1, PLCD4, USF2, PRKCZ, PLCG1, ROCK2, PLCB3, PLCB2, PLCD3, PLCD1, ROCK1, C3, PRKCH, PRKCE, PRKCG, PRKD3, PLCE1, RHOD, PRKCB, PLCB4, PRKCQ, PRKCI, PLCB1, PRKCD
